Homology of the GSH synthesis pathways in mammals and Caenorhabditis elegans
The glutathione system and the related thiol network in Caenorhabditis elegans. Gavin Douglas Ferguson, et al. Redox Biol. 2019 Jun;24:101171. PMC6429583, Fig. 2

Homology of the GSH synthesis pathways in mammals and Caenorhabditis elegans. In mammals, the de novo synthesis pathway is comprised of the glutamate cysteine ligase catalytic (GCLC) and modifier subunits (GCLM), and glutathione synthetase (GS); with glutathione reductase (GR) involved in recycling intracellular GSSG to GSH. In worms, the respective orthologs are designated as glutamate cysteine synthetase heavy (GCS-1) and light (E01A2.1) subunits, glutathione synthetase (GSS-1) and glutathione reductase (GSR-1). Genes of the de novo (gcs-1, E01A2.1 and gss-1) and recycling pathway (gsr-1) are transcriptionally upregulated by the SKN-1 (Nrf2 ortholog) under constitutive and stress-induced conditions.

Text mining of the figure suggests these Homo sapiens genes: GCLC, GCLM, GC
